1-Methyl-4-phenyl-1,2,3,6-tetrahydropyridine (part 5 of 8)
Mus musculus, Comparative Toxicogenomics Database, MeSH D015632

- Nicotine inhibits the reaction [1-Methyl-4-phenyl-1,2,3,6-tetrahydropyridine results in decreased expression of RGS2 mRNA] (PMID 20230807)
- [Caffeine co-treated with 1-Methyl-4-phenyl-1,2,3,6-tetrahydropyridine] results in decreased expression of RPL26 mRNA (PMID 20230807)
- Caffeine inhibits the reaction [1-Methyl-4-phenyl-1,2,3,6-tetrahydropyridine results in decreased expression of RPL26 mRNA] (PMID 20230807)
- [Nicotine co-treated with 1-Methyl-4-phenyl-1,2,3,6-tetrahydropyridine] results in decreased expression of RPL26 mRNA (PMID 20230807)
- Nicotine inhibits the reaction [1-Methyl-4-phenyl-1,2,3,6-tetrahydropyridine results in decreased expression of RPL26 mRNA] (PMID 20230807)
- [Caffeine co-treated with 1-Methyl-4-phenyl-1,2,3,6-tetrahydropyridine] results in increased expression of RPL5 mRNA (PMID 20230807)
- Caffeine inhibits the reaction [1-Methyl-4-phenyl-1,2,3,6-tetrahydropyridine results in increased expression of RPL5 mRNA] (PMID 20230807)
- [Nicotine co-treated with 1-Methyl-4-phenyl-1,2,3,6-tetrahydropyridine] results in decreased expression of RPL5 mRNA (PMID 20230807)
- Nicotine inhibits the reaction [1-Methyl-4-phenyl-1,2,3,6-tetrahydropyridine results in increased expression of RPL5 mRNA] (PMID 20230807)
- [Caffeine co-treated with 1-Methyl-4-phenyl-1,2,3,6-tetrahydropyridine] results in increased expression of RSPO3 mRNA (PMID 20230807)
- Caffeine inhibits the reaction [1-Methyl-4-phenyl-1,2,3,6-tetrahydropyridine results in increased expression of RSPO3 mRNA] (PMID 20230807)
- [Nicotine co-treated with 1-Methyl-4-phenyl-1,2,3,6-tetrahydropyridine] results in increased expression of RSPO3 mRNA (PMID 20230807)
- Nicotine inhibits the reaction [1-Methyl-4-phenyl-1,2,3,6-tetrahydropyridine results in increased expression of RSPO3 mRNA] (PMID 20230807)
- [Caffeine co-treated with 1-Methyl-4-phenyl-1,2,3,6-tetrahydropyridine] results in increased expression of SAP18 mRNA (PMID 20230807)
- Caffeine inhibits the reaction [1-Methyl-4-phenyl-1,2,3,6-tetrahydropyridine results in increased expression of SAP18 mRNA] (PMID 20230807)
- [Caffeine co-treated with 1-Methyl-4-phenyl-1,2,3,6-tetrahydropyridine] results in increased expression of SENP6 mRNA (PMID 20230807)
- Caffeine inhibits the reaction [1-Methyl-4-phenyl-1,2,3,6-tetrahydropyridine results in increased expression of SENP6 mRNA] (PMID 20230807)
- [Nicotine co-treated with 1-Methyl-4-phenyl-1,2,3,6-tetrahydropyridine] results in decreased expression of SENP6 mRNA (PMID 20230807)
- Nicotine inhibits the reaction [1-Methyl-4-phenyl-1,2,3,6-tetrahydropyridine results in increased expression of SENP6 mRNA] (PMID 20230807)
- [Caffeine co-treated with 1-Methyl-4-phenyl-1,2,3,6-tetrahydropyridine] results in increased expression of SEPTIN7 mRNA (PMID 20230807)
- Caffeine inhibits the reaction [1-Methyl-4-phenyl-1,2,3,6-tetrahydropyridine results in increased expression of SEPTIN7 mRNA] (PMID 20230807)
- [Nicotine co-treated with 1-Methyl-4-phenyl-1,2,3,6-tetrahydropyridine] results in increased expression of SEPTIN7 mRNA (PMID 20230807)
- Nicotine inhibits the reaction [1-Methyl-4-phenyl-1,2,3,6-tetrahydropyridine results in increased expression of SEPTIN7 mRNA] (PMID 20230807)
- Caffeine affects the reaction [1-Methyl-4-phenyl-1,2,3,6-tetrahydropyridine results in increased expression of SFPQ mRNA] (PMID 20230807)
- [Caffeine co-treated with 1-Methyl-4-phenyl-1,2,3,6-tetrahydropyridine] results in increased expression of SFPQ mRNA (PMID 20230807)
- [Nicotine co-treated with 1-Methyl-4-phenyl-1,2,3,6-tetrahydropyridine] results in increased expression of SFPQ mRNA (PMID 20230807)
- Nicotine inhibits the reaction [1-Methyl-4-phenyl-1,2,3,6-tetrahydropyridine results in increased expression of SFPQ mRNA] (PMID 20230807)
- [1-Methyl-4-phenyl-1,2,3,6-tetrahydropyridine co-treated with Probenecid] results in decreased expression of SLC18A2 protein (PMID 19653878)
- Estradiol inhibits the reaction [1-Methyl-4-phenyl-1,2,3,6-tetrahydropyridine results in decreased activity of SLC18A2 protein] (PMID 16011487)
- Estradiol inhibits the reaction [1-Methyl-4-phenyl-1,2,3,6-tetrahydropyridine results in decreased expression of SLC18A2 protein] (PMID 16011487)
- Estrone inhibits the reaction [1-Methyl-4-phenyl-1,2,3,6-tetrahydropyridine results in decreased expression of SLC18A2 protein] (PMID 16011487)
- geraniol inhibits the reaction [1-Methyl-4-phenyl-1,2,3,6-tetrahydropyridine results in decreased expression of SLC18A2 protein] (PMID 23943375)
- SLC18A2 protein affects the susceptibility to 1-Methyl-4-phenyl-1,2,3,6-tetrahydropyridine (PMID 27287315)
- Telmisartan inhibits the reaction [1-Methyl-4-phenyl-1,2,3,6-tetrahydropyridine results in decreased expression of SLC18A2 protein] (PMID 23747572)
- Acetylcysteine inhibits the reaction [1-Methyl-4-phenyl-1,2,3,6-tetrahydropyridine affects the localization of SLC1A1 protein] (PMID 18093171)
- Acetylcysteine inhibits the reaction [1-Methyl-4-phenyl-1,2,3,6-tetrahydropyridine affects the metabolism of SLC1A1 protein] (PMID 18093171)
- SLC22A1 protein results in increased susceptibility to 1-Methyl-4-phenyl-1,2,3,6-tetrahydropyridine (PMID 25248837)
- SLC22A2 protein results in increased susceptibility to 1-Methyl-4-phenyl-1,2,3,6-tetrahydropyridine (PMID 25248837)
- 1-Methyl-4-phenyl-1,2,3,6-tetrahydropyridine inhibits the reaction [SLC22A3 protein results in increased uptake of Tetraethylammonium] (PMID 10966924)
- [Probenecid co-treated with 1-Methyl-4-phenyl-1,2,3,6-tetrahydropyridine] results in decreased expression of SLC2A1 protein (PMID 25064079)
- Trehalose inhibits the reaction [[Probenecid co-treated with 1-Methyl-4-phenyl-1,2,3,6-tetrahydropyridine] results in decreased expression of SLC2A1 protein] (PMID 25064079)
- 3,4-dihydroxybenzoate inhibits the reaction [1-Methyl-4-phenyl-1,2,3,6-tetrahydropyridine results in decreased expression of SLC40A1 protein] (PMID 19679656)
- 1,1-bis(3'-indolyl)-1-(4-chlorophenyl)methane inhibits the reaction [[1-Methyl-4-phenyl-1,2,3,6-tetrahydropyridine co-treated with Probenecid] results in decreased expression of SLC6A3 protein] (PMID 25406165)
- 1,1-bis(3'-indolyl)-1-(4-hydroxyphenyl)methane inhibits the reaction [[1-Methyl-4-phenyl-1,2,3,6-tetrahydropyridine co-treated with Probenecid] results in decreased expression of SLC6A3 protein] (PMID 25406165)
- 1,1-bis(3'-indolyl)-1-(p-anisyl)methane inhibits the reaction [[1-Methyl-4-phenyl-1,2,3,6-tetrahydropyridine co-treated with Probenecid] results in decreased expression of SLC6A3 protein] (PMID 25406165)
- [1-Methyl-4-phenyl-1,2,3,6-tetrahydropyridine co-treated with Probenecid] results in decreased expression of SLC6A3 protein (PMID 19653878, 25406165)
- 2,3,5,4'-tetrahydroxystilbene 2-O-glucopyranoside inhibits the reaction [1-Methyl-4-phenyl-1,2,3,6-tetrahydropyridine results in decreased expression of SLC6A3 protein] (PMID 23911879)
- Estradiol inhibits the reaction [1-Methyl-4-phenyl-1,2,3,6-tetrahydropyridine results in decreased activity of SLC6A3 protein] (PMID 16011487)
- Estrone inhibits the reaction [1-Methyl-4-phenyl-1,2,3,6-tetrahydropyridine results in decreased activity of SLC6A3 protein] (PMID 16011487)
- geraniol inhibits the reaction [1-Methyl-4-phenyl-1,2,3,6-tetrahydropyridine results in decreased expression of SLC6A3 protein] (PMID 23943375)
- Glyburide promotes the reaction [1-Methyl-4-phenyl-1,2,3,6-tetrahydropyridine results in decreased expression of SLC6A3 protein] (PMID 16725203)
- [Probenecid co-treated with 1-Methyl-4-phenyl-1,2,3,6-tetrahydropyridine] results in decreased expression of SLC6A3 protein (PMID 25064079)
- SLC6A3 protein promotes the reaction [1-Methyl-4-phenyl-1,2,3,6-tetrahydropyridine results in decreased abundance of Dopamine] (PMID 22342763)
- Telmisartan inhibits the reaction [1-Methyl-4-phenyl-1,2,3,6-tetrahydropyridine results in decreased expression of SLC6A3 mRNA] (PMID 23747572)
- Telmisartan inhibits the reaction [1-Methyl-4-phenyl-1,2,3,6-tetrahydropyridine results in decreased expression of SLC6A3 protein] (PMID 23747572)
- TGM2 protein affects the reaction [1-Methyl-4-phenyl-1,2,3,6-tetrahydropyridine results in increased expression of SLC6A3 protein] (PMID 30195017)
- Trehalose inhibits the reaction [[Probenecid co-treated with 1-Methyl-4-phenyl-1,2,3,6-tetrahydropyridine] results in decreased expression of SLC6A3 protein] (PMID 25064079)
- vanoxerine inhibits the reaction [SLC6A3 protein promotes the reaction [1-Methyl-4-phenyl-1,2,3,6-tetrahydropyridine results in decreased abundance of Dopamine]] (PMID 22342763)
- [Caffeine co-treated with 1-Methyl-4-phenyl-1,2,3,6-tetrahydropyridine] results in increased expression of SMAD1 mRNA (PMID 20230807)
- Caffeine inhibits the reaction [1-Methyl-4-phenyl-1,2,3,6-tetrahydropyridine results in increased expression of SMAD1 mRNA] (PMID 20230807)
- [Nicotine co-treated with 1-Methyl-4-phenyl-1,2,3,6-tetrahydropyridine] results in increased expression of SMAD1 mRNA (PMID 20230807)
- Nicotine inhibits the reaction [1-Methyl-4-phenyl-1,2,3,6-tetrahydropyridine results in increased expression of SMAD1 mRNA] (PMID 20230807)
- [Caffeine co-treated with 1-Methyl-4-phenyl-1,2,3,6-tetrahydropyridine] results in increased expression of SMAD3 mRNA (PMID 20230807)
- Caffeine inhibits the reaction [1-Methyl-4-phenyl-1,2,3,6-tetrahydropyridine results in decreased expression of SMAD3 mRNA] (PMID 20230807)
- [Nicotine co-treated with 1-Methyl-4-phenyl-1,2,3,6-tetrahydropyridine] results in decreased expression of SMAD3 mRNA (PMID 20230807)
- Nicotine inhibits the reaction [1-Methyl-4-phenyl-1,2,3,6-tetrahydropyridine results in decreased expression of SMAD3 mRNA] (PMID 20230807)
- Caffeine affects the reaction [1-Methyl-4-phenyl-1,2,3,6-tetrahydropyridine results in increased expression of SMPD3 mRNA] (PMID 20230807)
- [Caffeine co-treated with 1-Methyl-4-phenyl-1,2,3,6-tetrahydropyridine] results in increased expression of SMPD3 mRNA (PMID 20230807)
- [Nicotine co-treated with 1-Methyl-4-phenyl-1,2,3,6-tetrahydropyridine] results in decreased expression of SMPD3 mRNA (PMID 20230807)
- Nicotine inhibits the reaction [1-Methyl-4-phenyl-1,2,3,6-tetrahydropyridine results in increased expression of SMPD3 mRNA] (PMID 20230807)
- 1-Methyl-4-phenyl-1,2,3,6-tetrahydropyridine promotes the reaction [SNCA protein binds to SNCA protein] (PMID 15099020)
- 3-Hydroxybutyric Acid inhibits the reaction [1-Methyl-4-phenyl-1,2,3,6-tetrahydropyridine results in increased expression of SNCA protein] (PMID 36435477)
- Dieldrin promotes the reaction [1-Methyl-4-phenyl-1,2,3,6-tetrahydropyridine results in increased expression of SNCA protein] (PMID 16809432)
- ferrostatin-1 inhibits the reaction [1-Methyl-4-phenyl-1,2,3,6-tetrahydropyridine results in increased expression of SNCA protein] (PMID 36435477)
- geraniol inhibits the reaction [1-Methyl-4-phenyl-1,2,3,6-tetrahydropyridine results in increased expression of SNCA mRNA] (PMID 24103762)
- geraniol inhibits the reaction [1-Methyl-4-phenyl-1,2,3,6-tetrahydropyridine results in increased expression of SNCA protein] (PMID 24103762)
- Melatonin inhibits the reaction [1-Methyl-4-phenyl-1,2,3,6-tetrahydropyridine results in increased expression of SNCA protein] (PMID 34808223)
- SNCA affects the susceptibility to 1-Methyl-4-phenyl-1,2,3,6-tetrahydropyridine (PMID 12732244)
- SNCA protein affects the susceptibility to 1-Methyl-4-phenyl-1,2,3,6-tetrahydropyridine (PMID 19032594)
- Telmisartan inhibits the reaction [1-Methyl-4-phenyl-1,2,3,6-tetrahydropyridine results in increased expression of SNCA mRNA] (PMID 23747572)
- Telmisartan inhibits the reaction [1-Methyl-4-phenyl-1,2,3,6-tetrahydropyridine results in increased expression of SNCA protein] (PMID 23747572)
- [Nicotine co-treated with 1-Methyl-4-phenyl-1,2,3,6-tetrahydropyridine] results in decreased expression of SNCG mRNA (PMID 20230807)
- Nicotine inhibits the reaction [1-Methyl-4-phenyl-1,2,3,6-tetrahydropyridine results in increased expression of SNCG mRNA] (PMID 20230807)
- [3,4-dihydroxybenzoate co-treated with 1-Methyl-4-phenyl-1,2,3,6-tetrahydropyridine] results in increased expression of SOD2 protein (PMID 19679656)
- Levodopa inhibits the reaction [1-Methyl-4-phenyl-1,2,3,6-tetrahydropyridine results in decreased expression of SOD2 protein] (PMID 23562983)
- tetrakis(N-methyl-4-pyridiniumyl)porphine manganese(III) complex inhibits the reaction [1-Methyl-4-phenyl-1,2,3,6-tetrahydropyridine results in decreased expression of SOD2 protein] (PMID 23562983)
- SP1 affects the susceptibility to 1-Methyl-4-phenyl-1,2,3,6-tetrahydropyridine (PMID 25851821)
- [Caffeine co-treated with 1-Methyl-4-phenyl-1,2,3,6-tetrahydropyridine] results in decreased expression of SRP9 mRNA (PMID 20230807)
- Caffeine inhibits the reaction [1-Methyl-4-phenyl-1,2,3,6-tetrahydropyridine results in decreased expression of SRP9 mRNA] (PMID 20230807)
- [Nicotine co-treated with 1-Methyl-4-phenyl-1,2,3,6-tetrahydropyridine] results in decreased expression of SRP9 mRNA (PMID 20230807)
- Nicotine inhibits the reaction [1-Methyl-4-phenyl-1,2,3,6-tetrahydropyridine results in decreased expression of SRP9 mRNA] (PMID 20230807)
- [Caffeine co-treated with 1-Methyl-4-phenyl-1,2,3,6-tetrahydropyridine] results in increased expression of STIP1 mRNA (PMID 20230807)
- Caffeine inhibits the reaction [1-Methyl-4-phenyl-1,2,3,6-tetrahydropyridine results in increased expression of STIP1 mRNA] (PMID 20230807)
- [Nicotine co-treated with 1-Methyl-4-phenyl-1,2,3,6-tetrahydropyridine] results in decreased expression of STIP1 mRNA (PMID 20230807)
- Nicotine inhibits the reaction [1-Methyl-4-phenyl-1,2,3,6-tetrahydropyridine results in increased expression of STIP1 mRNA] (PMID 20230807)
- Levodopa inhibits the reaction [1-Methyl-4-phenyl-1,2,3,6-tetrahydropyridine results in decreased expression of STMN1 protein] (PMID 23562983)
- tetrakis(N-methyl-4-pyridiniumyl)porphine manganese(III) complex inhibits the reaction [1-Methyl-4-phenyl-1,2,3,6-tetrahydropyridine results in decreased expression of STMN1 protein] (PMID 23562983)
- [Caffeine co-treated with 1-Methyl-4-phenyl-1,2,3,6-tetrahydropyridine] results in increased expression of STX4A mRNA (PMID 20230807)
- Caffeine inhibits the reaction [1-Methyl-4-phenyl-1,2,3,6-tetrahydropyridine results in increased expression of STX4A mRNA] (PMID 20230807)
- [Nicotine co-treated with 1-Methyl-4-phenyl-1,2,3,6-tetrahydropyridine] results in decreased expression of STX4A mRNA (PMID 20230807)
- Nicotine inhibits the reaction [1-Methyl-4-phenyl-1,2,3,6-tetrahydropyridine results in increased expression of STX4A mRNA] (PMID 20230807)
- [Nicotine co-treated with 1-Methyl-4-phenyl-1,2,3,6-tetrahydropyridine] results in decreased expression of SYNGR2 mRNA (PMID 20230807)
- Nicotine inhibits the reaction [1-Methyl-4-phenyl-1,2,3,6-tetrahydropyridine results in decreased expression of SYNGR2 mRNA] (PMID 20230807)
- [Caffeine co-treated with 1-Methyl-4-phenyl-1,2,3,6-tetrahydropyridine] results in increased expression of SYT4 mRNA (PMID 20230807)
- Caffeine inhibits the reaction [1-Methyl-4-phenyl-1,2,3,6-tetrahydropyridine results in increased expression of SYT4 mRNA] (PMID 20230807)
- [Nicotine co-treated with 1-Methyl-4-phenyl-1,2,3,6-tetrahydropyridine] results in increased expression of SYT4 mRNA (PMID 20230807)
- Nicotine inhibits the reaction [1-Methyl-4-phenyl-1,2,3,6-tetrahydropyridine results in increased expression of SYT4 mRNA] (PMID 20230807)
- Caffeine affects the reaction [1-Methyl-4-phenyl-1,2,3,6-tetrahydropyridine results in increased expression of TFRC mRNA] (PMID 20230807)
- [Caffeine co-treated with 1-Methyl-4-phenyl-1,2,3,6-tetrahydropyridine] results in increased expression of TFRC mRNA (PMID 20230807)
- [Nicotine co-treated with 1-Methyl-4-phenyl-1,2,3,6-tetrahydropyridine] results in increased expression of TFRC mRNA (PMID 20230807)
- Nicotine inhibits the reaction [1-Methyl-4-phenyl-1,2,3,6-tetrahydropyridine results in increased expression of TFRC mRNA] (PMID 20230807)
- TGM2 protein affects the reaction [1-Methyl-4-phenyl-1,2,3,6-tetrahydropyridine results in increased expression of TGFB1 protein] (PMID 30195017)
- TGM2 protein affects the reaction [1-Methyl-4-phenyl-1,2,3,6-tetrahydropyridine results in increased expression of TGM2 protein] (PMID 30195017)
- TGM2 protein affects the reaction [1-Methyl-4-phenyl-1,2,3,6-tetrahydropyridine results in increased expression of TNF protein] (PMID 30195017)
- TGM2 protein affects the reaction [1-Methyl-4-phenyl-1,2,3,6-tetrahydropyridine results in increased expression of VCAM1 protein] (PMID 30195017)
- 1,1-bis(3'-indolyl)-1-(4-chlorophenyl)methane inhibits the reaction [[1-Methyl-4-phenyl-1,2,3,6-tetrahydropyridine co-treated with Probenecid] results in decreased expression of TH protein] (PMID 25406165)
- 1,1-bis(3'-indolyl)-1-(4-hydroxyphenyl)methane inhibits the reaction [[1-Methyl-4-phenyl-1,2,3,6-tetrahydropyridine co-treated with Probenecid] results in decreased expression of TH protein] (PMID 25406165)
- 1,1-bis(3'-indolyl)-1-(p-anisyl)methane inhibits the reaction [[1-Methyl-4-phenyl-1,2,3,6-tetrahydropyridine co-treated with Probenecid] results in decreased expression of TH protein] (PMID 25406165)
- 1-(3-(2-(1-benzothiophen-5-yl) ethoxy) propyl)-3-azetidinol maleate inhibits the reaction [1-Methyl-4-phenyl-1,2,3,6-tetrahydropyridine results in decreased expression of TH protein] (PMID 18573265)
- [1-Methyl-4-phenyl-1,2,3,6-tetrahydropyridine co-treated with Probenecid] results in decreased expression of TH protein (PMID 19653878, 25406165)
- 1-Methyl-4-phenyl-1,2,3,6-tetrahydropyridine promotes the reaction [[Clozapine results in increased activity of TH protein] which results in increased metabolism of Dopamine] (PMID 16402076)
- 3-Hydroxybutyric Acid inhibits the reaction [1-Methyl-4-phenyl-1,2,3,6-tetrahydropyridine results in decreased expression of TH protein] (PMID 36435477)
- (3R)-((2,3-dihydro-5-methyl-3-((4-morpholinyl)methyl)pyrrolo-(1,2,3-de)-1,4-benzoxazin-6-yl)(1-naphthalenyl))methanone inhibits the reaction [1-Methyl-4-phenyl-1,2,3,6-tetrahydropyridine results in decreased expression of TH protein] (PMID 28092019)
- amentoflavone inhibits the reaction [1-Methyl-4-phenyl-1,2,3,6-tetrahydropyridine results in decreased expression of TH mRNA] (PMID 28185818)
- amentoflavone inhibits the reaction [1-Methyl-4-phenyl-1,2,3,6-tetrahydropyridine results in decreased expression of TH protein] (PMID 28185818)
- baicalin inhibits the reaction [1-Methyl-4-phenyl-1,2,3,6-tetrahydropyridine results in increased expression of TH protein] (PMID 38016618)
- benserazide, levodopa drug combination inhibits the reaction [1-Methyl-4-phenyl-1,2,3,6-tetrahydropyridine results in decreased expression of TH mRNA] (PMID 28185818)
- benserazide, levodopa drug combination inhibits the reaction [1-Methyl-4-phenyl-1,2,3,6-tetrahydropyridine results in decreased expression of TH protein] (PMID 28185818)
- [Caffeine co-treated with 1-Methyl-4-phenyl-1,2,3,6-tetrahydropyridine] results in increased expression of TH mRNA (PMID 20230807)
- Caffeine inhibits the reaction [1-Methyl-4-phenyl-1,2,3,6-tetrahydropyridine results in decreased expression of TH mRNA] (PMID 20230807)
- Caffeine inhibits the reaction [1-Methyl-4-phenyl-1,2,3,6-tetrahydropyridine results in decreased expression of TH protein] (PMID 20230807)
- cyclohexyl carbamic acid 3'-carbamoylbiphenyl-3-yl ester inhibits the reaction [1-Methyl-4-phenyl-1,2,3,6-tetrahydropyridine results in decreased expression of TH protein] (PMID 28092019)
- ferrostatin-1 inhibits the reaction [1-Methyl-4-phenyl-1,2,3,6-tetrahydropyridine results in decreased expression of TH protein] (PMID 36435477)
- geraniol inhibits the reaction [1-Methyl-4-phenyl-1,2,3,6-tetrahydropyridine results in decreased expression of TH protein] (PMID 23943375)
- ginkgetin inhibits the reaction [1-Methyl-4-phenyl-1,2,3,6-tetrahydropyridine results in decreased expression of TH protein] (PMID 25968939)
- Glyburide promotes the reaction [1-Methyl-4-phenyl-1,2,3,6-tetrahydropyridine results in decreased expression of TH protein] (PMID 16725203)
- juglone inhibits the reaction [1-Methyl-4-phenyl-1,2,3,6-tetrahydropyridine results in decreased expression of TH protein] (PMID 23754278)
- Ketoconazole inhibits the reaction [Nicotine inhibits the reaction [1-Methyl-4-phenyl-1,2,3,6-tetrahydropyridine results in decreased expression of TH protein]] (PMID 19594327)
- Melatonin inhibits the reaction [1-Methyl-4-phenyl-1,2,3,6-tetrahydropyridine results in decreased expression of TH protein] (PMID 34808223)
- [Nicotine co-treated with 1-Methyl-4-phenyl-1,2,3,6-tetrahydropyridine] results in decreased expression of TH mRNA (PMID 20230807)
- [Nicotine co-treated with Polylactic Acid-Polyglycolic Acid Copolymer] inhibits the reaction [1-Methyl-4-phenyl-1,2,3,6-tetrahydropyridine results in decreased expression of TH mRNA] (PMID 23933227)
- Nicotine inhibits the reaction [1-Methyl-4-phenyl-1,2,3,6-tetrahydropyridine results in decreased expression of TH mRNA] (PMID 20230807, 23933227)
- Nicotine inhibits the reaction [1-Methyl-4-phenyl-1,2,3,6-tetrahydropyridine results in decreased expression of TH protein] (PMID 19594327, 20230807, 28082123)
- Sodium Benzoate inhibits the reaction [1-Methyl-4-phenyl-1,2,3,6-tetrahydropyridine results in decreased expression of TH protein] (PMID 31119595)
- sophoricoside inhibits the reaction [1-Methyl-4-phenyl-1,2,3,6-tetrahydropyridine results in decreased expression of TH protein] (PMID 37741537)
- Telmisartan inhibits the reaction [1-Methyl-4-phenyl-1,2,3,6-tetrahydropyridine results in decreased expression of TH mRNA] (PMID 23747572)
- Telmisartan inhibits the reaction [1-Methyl-4-phenyl-1,2,3,6-tetrahydropyridine results in decreased expression of TH protein] (PMID 23747572)
- [Zonisamide co-treated with 1-Methyl-4-phenyl-1,2,3,6-tetrahydropyridine] affects the activity of TH protein (PMID 19948168)
- Zonisamide inhibits the reaction [1-Methyl-4-phenyl-1,2,3,6-tetrahydropyridine results in decreased expression of TH protein] (PMID 19199078)
- [Nicotine co-treated with 1-Methyl-4-phenyl-1,2,3,6-tetrahydropyridine] results in increased expression of TIMP3 mRNA (PMID 20230807)
- Nicotine inhibits the reaction [1-Methyl-4-phenyl-1,2,3,6-tetrahydropyridine results in decreased expression of TIMP3 mRNA] (PMID 20230807)
- [Caffeine co-treated with 1-Methyl-4-phenyl-1,2,3,6-tetrahydropyridine] results in increased expression of TIRAP mRNA (PMID 20230807)
- Caffeine inhibits the reaction [1-Methyl-4-phenyl-1,2,3,6-tetrahydropyridine results in increased expression of TIRAP mRNA] (PMID 20230807)
- [Nicotine co-treated with 1-Methyl-4-phenyl-1,2,3,6-tetrahydropyridine] results in increased expression of TIRAP mRNA (PMID 20230807)
- Nicotine inhibits the reaction [1-Methyl-4-phenyl-1,2,3,6-tetrahydropyridine results in increased expression of TIRAP mRNA] (PMID 20230807)
- [Probenecid co-treated with 1-Methyl-4-phenyl-1,2,3,6-tetrahydropyridine] results in decreased expression of TJP1 protein (PMID 25064079)
- Trehalose inhibits the reaction [[Probenecid co-treated with 1-Methyl-4-phenyl-1,2,3,6-tetrahydropyridine] results in decreased expression of TJP1 protein] (PMID 25064079)
- 1,1-bis(3'-indolyl)-1-(4-chlorophenyl)methane inhibits the reaction [[1-Methyl-4-phenyl-1,2,3,6-tetrahydropyridine co-treated with Probenecid] results in increased expression of TLR4 mRNA] (PMID 25406165)
- [1-Methyl-4-phenyl-1,2,3,6-tetrahydropyridine co-treated with Probenecid] results in increased expression of TLR4 mRNA (PMID 25406165)
- Melatonin inhibits the reaction [1-Methyl-4-phenyl-1,2,3,6-tetrahydropyridine results in increased expression of TLR4 protein] (PMID 34808223)
- [1-Methyl-4-phenyl-1,2,3,6-tetrahydropyridine co-treated with Probenecid] results in increased expression of TNF mRNA (PMID 25406165)
- 2-cyano-3,12-dioxooleana-1,9(11)-dien-28-oic acid ethyl amide inhibits the reaction [1-Methyl-4-phenyl-1,2,3,6-tetrahydropyridine results in increased expression of TNF mRNA] (PMID 22746536)
- (2-cyano-3,12-dioxooleana-1,9-dien-28-oic acid) trifluoroethylamide inhibits the reaction [1-Methyl-4-phenyl-1,2,3,6-tetrahydropyridine results in increased expression of TNF mRNA] (PMID 22746536)
- baicalin inhibits the reaction [1-Methyl-4-phenyl-1,2,3,6-tetrahydropyridine results in increased expression of TNF mRNA] (PMID 38016618)
- CNB 001 inhibits the reaction [1-Methyl-4-phenyl-1,2,3,6-tetrahydropyridine results in increased expression of TNF protein] (PMID 24995576)
- Dimethyl Fumarate inhibits the reaction [1-Methyl-4-phenyl-1,2,3,6-tetrahydropyridine results in increased expression of TNF mRNA] (PMID 27277809)
- Melatonin inhibits the reaction [1-Methyl-4-phenyl-1,2,3,6-tetrahydropyridine results in increased expression of TNF protein] (PMID 34808223)
- salvianolic acid B inhibits the reaction [1-Methyl-4-phenyl-1,2,3,6-tetrahydropyridine results in increased expression of TNF protein] (PMID 24991814)
- sophoricoside inhibits the reaction [1-Methyl-4-phenyl-1,2,3,6-tetrahydropyridine results in increased expression of TNF mRNA] (PMID 37741537)
- Vincamine inhibits the reaction [1-Methyl-4-phenyl-1,2,3,6-tetrahydropyridine results in increased expression of TNF mRNA] (PMID 38629493)
- Vincamine inhibits the reaction [1-Methyl-4-phenyl-1,2,3,6-tetrahydropyridine results in increased expression of TNF protein] (PMID 38629493)
- VIP protein inhibits the reaction [1-Methyl-4-phenyl-1,2,3,6-tetrahydropyridine results in increased expression of TNF protein] (PMID 12626429)
- [Caffeine co-treated with 1-Methyl-4-phenyl-1,2,3,6-tetrahydropyridine] results in increased expression of TNK2 mRNA (PMID 20230807)
- Caffeine inhibits the reaction [1-Methyl-4-phenyl-1,2,3,6-tetrahydropyridine results in increased expression of TNK2 mRNA] (PMID 20230807)
- [Nicotine co-treated with 1-Methyl-4-phenyl-1,2,3,6-tetrahydropyridine] results in decreased expression of TNK2 mRNA (PMID 20230807)
- Nicotine inhibits the reaction [1-Methyl-4-phenyl-1,2,3,6-tetrahydropyridine results in increased expression of TNK2 mRNA] (PMID 20230807)
- [Caffeine co-treated with 1-Methyl-4-phenyl-1,2,3,6-tetrahydropyridine] results in increased expression of TPH2 mRNA (PMID 20230807)
- Caffeine inhibits the reaction [1-Methyl-4-phenyl-1,2,3,6-tetrahydropyridine results in increased expression of TPH2 mRNA] (PMID 20230807)
- [Nicotine co-treated with 1-Methyl-4-phenyl-1,2,3,6-tetrahydropyridine] results in increased expression of TPH2 mRNA (PMID 20230807)
- Nicotine inhibits the reaction [1-Methyl-4-phenyl-1,2,3,6-tetrahydropyridine results in increased expression of TPH2 mRNA] (PMID 20230807)
- [Caffeine co-treated with 1-Methyl-4-phenyl-1,2,3,6-tetrahydropyridine] results in increased expression of TPP2 mRNA (PMID 20230807)
- Caffeine inhibits the reaction [1-Methyl-4-phenyl-1,2,3,6-tetrahydropyridine results in increased expression of TPP2 mRNA] (PMID 20230807)
- [Nicotine co-treated with 1-Methyl-4-phenyl-1,2,3,6-tetrahydropyridine] results in increased expression of TPP2 mRNA (PMID 20230807)
- Nicotine inhibits the reaction [1-Methyl-4-phenyl-1,2,3,6-tetrahydropyridine results in increased expression of TPP2 mRNA] (PMID 20230807)
- [Nicotine co-treated with Polylactic Acid-Polyglycolic Acid Copolymer] inhibits the reaction [1-Methyl-4-phenyl-1,2,3,6-tetrahydropyridine results in increased expression of TRP53 protein] (PMID 23933227)
- Nicotine inhibits the reaction [1-Methyl-4-phenyl-1,2,3,6-tetrahydropyridine results in increased expression of TRP53 protein] (PMID 23933227)
- [1-Methyl-4-phenyl-1,2,3,6-tetrahydropyridine co-treated with Nicotine] results in increased expression of TRP53INP1 mRNA (PMID 20230807)
- [Caffeine co-treated with 1-Methyl-4-phenyl-1,2,3,6-tetrahydropyridine] results in decreased expression of TSC22D1 mRNA (PMID 20230807)
- Caffeine inhibits the reaction [1-Methyl-4-phenyl-1,2,3,6-tetrahydropyridine results in increased expression of TSC22D1 mRNA] (PMID 20230807)
- [Nicotine co-treated with 1-Methyl-4-phenyl-1,2,3,6-tetrahydropyridine] results in decreased expression of TSC22D1 mRNA (PMID 20230807)
- Nicotine inhibits the reaction [1-Methyl-4-phenyl-1,2,3,6-tetrahydropyridine results in increased expression of TSC22D1 mRNA] (PMID 20230807)
- tetrakis(N-methyl-4-pyridiniumyl)porphine manganese(III) complex inhibits the reaction [1-Methyl-4-phenyl-1,2,3,6-tetrahydropyridine results in increased expression of TUBA1A protein] (PMID 23562983)
- Nicotine inhibits the reaction [1-Methyl-4-phenyl-1,2,3,6-tetrahydropyridine results in decreased expression of TXN1 protein] (PMID 28082123)
- Caffeine affects the reaction [1-Methyl-4-phenyl-1,2,3,6-tetrahydropyridine results in increased expression of UBB mRNA] (PMID 20230807)
